RPS3: innate immunity interactions
Curated in InnateDB. Organism: Homo sapiens.

- E2F1 physically associates with RPS3 promoter (physical association; RPS3 DNA). chromatin immunoprecipitation array, epithelial cell, cervical cancer cell line, PMID 24852203
- EED physically associates with RPS3 (physical association; RPS3 DNA). anti bait coimmunoprecipitation, epithelial cell, prostate gland, PMID 24457600
- PHF8 physically associates with RPS3 promoter (physical association; RPS3 DNA). chromatin immunoprecipitation array, epithelial cell, cervical cancer cell line, PMID 24852203
- REST physically associates with RPS3 promoter (physical association; RPS3 DNA). chromatin immunoprecipitation array, epithelial cell, cervical cancer cell line, PMID 24852203